Compound: L-Citrulline
KEGG compound C00327
Also called: 2-Amino-5-ureidovaleric acid; Citrulline

[Properties]
- Formula: C6H13N3O3
- Exact mass: 175.0957
- Mol weight: 175.19

[Reactions]
- NADPH + 2 N(omega)-Hydroxyarginine + 2 Oxygen + H+ <=> NADP+ + 2 Nitric oxide + 2 L-Citrulline + 2 H2O (R00111, EC 1.14.13.39)
- L-Arginine + H2O <=> L-Citrulline + Ammonia (R00552, EC 3.5.3.6)
- 2 L-Arginine + 4 Oxygen + 3 NADPH + 3 H+ <=> 2 Nitric oxide + 2 L-Citrulline + 3 NADP+ + 4 H2O (R00557, EC 1.14.13.39)
- L-Citrulline + H2O <=> L-Ornithine + CO2 + Ammonia (R00665, EC 3.5.1.20)
- Carbamoyl phosphate + L-Ornithine <=> Orthophosphate + L-Citrulline (R01398, EC 2.1.3.3)
- ATP + L-Citrulline + L-Aspartate <=> AMP + Diphosphate + N-(L-Arginino)succinate (R01954, EC 6.3.4.5)
- NG,NG-Dimethyl-L-arginine + H2O <=> Dimethylamine + L-Citrulline (R02513, EC 3.5.3.18)
- N-Acetyl-L-citrulline + H2O <=> Acetate + L-Citrulline (R09107, EC 3.5.1.16)
- 2 L-Arginine + 3 NADH + 3 H+ + 4 Oxygen <=> 2 L-Citrulline + 2 Nitric oxide + 3 NAD+ + 4 H2O (R10106)
- 2 N(omega)-Hydroxyarginine + NADH + H+ + 2 Oxygen <=> 2 L-Citrulline + 2 Nitric oxide + NAD+ + 2 H2O (R10108)
- 2 L-Arginine + 3 Reduced flavodoxin + 4 Oxygen <=> 2 L-Citrulline + 2 Nitric oxide + 3 Oxidized flavodoxin + 4 H2O (R11711, EC 1.14.14.47)
- 2 N(omega)-Hydroxyarginine + Reduced flavodoxin + 2 Oxygen <=> 2 L-Citrulline + 2 Nitric oxide + Oxidized flavodoxin + 2 H2O (R11713, EC 1.14.14.47)

[Pathways]
- Arginine biosynthesis (map00220)
- Metabolic pathways (map01100)
- Biosynthesis of secondary metabolites (map01110)
- Biosynthesis of amino acids (map01230)

[Modules]
- Urea cycle (M00029)
- Arginine biosynthesis, ornithine => arginine (M00844)
- Arginine biosynthesis, glutamate => acetylcitrulline => arginine (M00845)
- Ornithine-ammonia cycle (M00978)

[Classification]
- Compounds with biological roles > Peptides > Amino acids > Other amino acids

[Comment]
- Same as: D07706

[Cross-references]
- CAS: 372-75-8
- PubChem: 3621
- ChEBI: 16349
- KNApSAcK: C00001348
- PDB-CCD: CIR[PDBj]
- J-GLOBAL: J5.711H
